CDP-diacylglycerol biosynthesis in Schizosaccharomyces pombe (strain 972 / ATCC 24843) (Fission yeast)

Class: Phospholipid metabolism

Sub-pathway: CDP-diacylglycerol from sn-glycerol 3-phosphate
Step 3 of 3: Putative phosphatidate cytidylyltransferase, gene SPBC13A2.03, UniProt Q9P381, EC 2.7.7.41
  a 1,2-diacyl-sn-glycero-3-phosphate + CTP + H(+) = a CDP-1,2-diacyl-sn-glycerol + diphosphate [RHEA:16229]
  Cofactors: Mg(2+)
  Location: Endoplasmic reticulum membrane; Multi-pass membrane protein
  Function: Supplies CDP-diacylglycerol, which may play an important role as both a precursor to phosphoinositide biosynthesis in the plasma membrane and as a negative effector of phosphatidylinositol 4-kinase activity, thereby exerting an effect on cell proliferation via a lipid-dependent signal transduction cascade.
Step 3 of 3: Phosphatidate cytidylyltransferase, mitochondrial, gene tam41, UniProt O74339, EC 2.7.7.41
  a 1,2-diacyl-sn-glycero-3-phosphate + CTP + H(+) => a CDP-1,2-diacyl-sn-glycerol + diphosphate [RHEA:16229] PMID:31178220
  Cofactors: Mg(2+)
  Location: Mitochondrion inner membrane; Peripheral membrane protein; Matrix side
  Evidence for the pathway: by similarity
